Bupivacaine
Rattus norvegicus, Comparative Toxicogenomics Database, MeSH D002045

Bupivacaine results in decreased expression of protein:
- Myf5, Myod1, Myog (PMID 10434046)

Bupivacaine results in increased activity of protein:
- Casp3 (PMID 16109997)
- Trpv1 (PMID 18172555)

Bupivacaine results in decreased activity of protein:
- Cs (PMID 20645041)
- Slc25a29 (PMID 35135371)

Interactions in context:
- [Bupivacaine co-treated with Tetrodotoxin co-treated with Dexamethasone] results in decreased expression of CYP3A9 mRNA (PMID 22341215)
- [Bupivacaine co-treated with Tetrodotoxin co-treated with Dexamethasone] results in decreased expression of ENTPD4 mRNA (PMID 22341215)
- [Bupivacaine co-treated with Tetrodotoxin co-treated with Dexamethasone] results in decreased expression of PRKCB mRNA (PMID 22341215)
- Emulsions inhibits the reaction [Bupivacaine results in decreased activity of SLC25A29 protein] (PMID 35135371)
- Bupivacaine affects the reaction [Capsaicin results in increased activity of TRPV1 protein] (PMID 15854744)

Effects on cell and tissue processes:
- Bupivacaine results in decreased aerobic electron transport chain, in Psoas Muscles, Muscle Cells, Mitochondria, Muscle (PMID 20645041)
- Bupivacaine results in decreased aerobic electron transport chain, in Gracilis Muscle, Muscle Cells, Mitochondria, Muscle (PMID 20645041)
- Bupivacaine results in increased apoptotic DNA fragmentation, in Schwann Cells, Cell Line (PMID 16109997)
- Bupivacaine results in increased apoptotic process, in Schwann Cells, Cell Line (PMID 16109997)
- AICA ribonucleotide inhibits the reaction [Bupivacaine results in increased cell death], in Schwann Cells, Cell Line (PMID 20448244)
- Bupivacaine results in increased cell death, in Schwann Cells, Cell Line (PMID 20448244)
- dorsomorphin promotes the reaction [Bupivacaine results in increased cell death], in Schwann Cells, Cell Line (PMID 20448244)
- Tubercidin analog inhibits the reaction [AICA ribonucleotide inhibits the reaction [Bupivacaine results in increased cell death]], in Schwann Cells, Cell Line (PMID 20448244)
- Acetylcysteine inhibits the reaction [[Bupivacaine affects cellular calcium ion homeostasis] which results in increased abundance of Calcium], in Myoblasts, Cardiac, Cell Line, Intracellular Space (PMID 35135371)
- Bupivacaine affects cellular calcium ion homeostasis, in Myoblasts, Cardiac, Cell Line, Intracellular Space (PMID 35135371)
- [Bupivacaine affects cellular calcium ion homeostasis] which results in increased abundance of Calcium, in Myoblasts, Cardiac, Cell Line, Intracellular Space (PMID 35135371)
- Emulsions inhibits the reaction [[Bupivacaine affects cellular calcium ion homeostasis] which results in increased abundance of Calcium], in Myoblasts, Cardiac, Cell Line, Intracellular Space (PMID 35135371)
- MitoTEMPO inhibits the reaction [[Bupivacaine affects cellular calcium ion homeostasis] which results in increased abundance of Calcium], in Myoblasts, Cardiac, Cell Line, Intracellular Space (PMID 35135371)
- 2-(4-morpholinyl)-8-phenyl-4H-1-benzopyran-4-one inhibits the reaction [Emulsions inhibits the reaction [Bupivacaine results in decreased cellular metabolic process]], in Myoblasts, Cardiac, Cell Line (PMID 35135371)
- 4-hydroxyphenylglycine inhibits the reaction [Emulsions inhibits the reaction [Bupivacaine results in decreased cellular metabolic process]], in Myoblasts, Cardiac, Cell Line (PMID 35135371)
- Acetylcysteine inhibits the reaction [Bupivacaine results in decreased cellular metabolic process], in Myoblasts, Cardiac, Cell Line (PMID 35135371)
- Bupivacaine results in decreased cellular metabolic process, in Myoblasts, Cardiac, Cell Line (PMID 35135371)
- SB 216763 inhibits the reaction [Emulsions inhibits the reaction [Bupivacaine results in decreased cellular metabolic process]], in Myoblasts, Cardiac, Cell Line (PMID 35135371)
- Bupivacaine affects chemical synaptic transmission, in Superior Cervical Ganglion (PMID 2165369)
- Bupivacaine affects oxidative phosphorylation (PMID 9415808)
- Bupivacaine affects potassium ion homeostasis, in Liver (PMID 16428545)
- Acetylcysteine inhibits the reaction [[Bupivacaine affects reactive oxygen species metabolic process] which results in increased abundance of Reactive Oxygen Species], in Myoblasts, Cardiac, Cell Line, Intracellular Space (PMID 35135371)
- Bupivacaine affects reactive oxygen species metabolic process, in Myoblasts, Cardiac, Cell Line, Intracellular Space (PMID 35135371)
- [Bupivacaine affects reactive oxygen species metabolic process] which results in increased abundance of Reactive Oxygen Species, in Myoblasts, Cardiac, Cell Line, Intracellular Space (PMID 35135371)
- Emulsions inhibits the reaction [[Bupivacaine affects reactive oxygen species metabolic process] which results in increased abundance of Reactive Oxygen Species], in Myoblasts, Cardiac, Cell Line, Intracellular Space (PMID 35135371)
- MitoTEMPO inhibits the reaction [[Bupivacaine affects reactive oxygen species metabolic process] which results in increased abundance of Reactive Oxygen Species], in Myoblasts, Cardiac, Cell Line, Intracellular Space (PMID 35135371)
- Bupivacaine results in decreased regulation of blood pressure, in Cardiovascular System (PMID 19916248)
- Bupivacaine results in increased regulation of blood pressure, in Cardiovascular System (PMID 14980918)
- Dexmedetomidine promotes the reaction [Bupivacaine results in decreased regulation of blood pressure], in Cardiovascular System (PMID 19916248)
- Bupivacaine affects regulation of heart rate, in Heart (PMID 28565972)
- Bupivacaine results in decreased regulation of heart rate, in Heart (PMID 19916248)
- ClinOleic inhibits the reaction [Bupivacaine affects regulation of heart rate], in Heart (PMID 28565972)
- Dexmedetomidine promotes the reaction [Bupivacaine results in decreased regulation of heart rate], in Heart (PMID 19916248)
- [Insulin co-treated with Glucose co-treated with ClinOleic] inhibits the reaction [Bupivacaine affects regulation of heart rate], in Heart (PMID 28565972)
- Acetylcysteine inhibits the reaction [Bupivacaine affects regulation of mitochondrial membrane potential], in Myoblasts, Cardiac, Cell Line, Mitochondria (PMID 35135371)
- Bupivacaine affects regulation of mitochondrial membrane potential, in Myoblasts, Cardiac, Cell Line, Mitochondria (PMID 35135371)
- Emulsions inhibits the reaction [Bupivacaine affects regulation of mitochondrial membrane potential], in Myoblasts, Cardiac, Cell Line, Mitochondria (PMID 35135371)
- MitoTEMPO inhibits the reaction [Bupivacaine affects regulation of mitochondrial membrane potential], in Myoblasts, Cardiac, Cell Line, Mitochondria (PMID 35135371)
- Bupivacaine affects regulation of oxygen metabolic process, in Liver (PMID 16428545)
- Bupivacaine affects regulation of systemic arterial blood pressure, in Heart (PMID 28565972)
- ClinOleic inhibits the reaction [Bupivacaine affects regulation of systemic arterial blood pressure], in Heart (PMID 28565972)
- [Insulin co-treated with Glucose co-treated with ClinOleic] inhibits the reaction [Bupivacaine affects regulation of systemic arterial blood pressure], in Heart (PMID 28565972)
- Bupivacaine results in increased response to oxidative stress, in Schwann Cells, Cell Line (PMID 16109997)
- Bupivacaine inhibits the reaction [15-Hydroxy-11 alpha,9 alpha-(epoxymethano)prosta-5,13-dienoic Acid results in increased vasoconstriction], in Aorta, Thoracic (PMID 15281511)
- Bupivacaine results in increased vasoconstriction, in Aorta, Thoracic (PMID 20981258)
- Bupivacaine inhibits the reaction [Carbachol results in increased vasodilation], in Aorta, Thoracic (PMID 15281511)
